YDR034C-D (SGD:S000007345)
GO-CAM causal activity model. Organism: Saccharomyces cerevisiae S288C.

Annotated activities:
- YDR034C-D has DNA-directed DNA polymerase activity [PMID 9582191]
- YDR034C-D has RNA binding [PMID 9582191]
- YDR034C-D has RNA nuclease activity [PMID 9582191]
- YDR034C-D has RNA-directed DNA polymerase activity [PMID 9582191]
- YDR034C-D acts in retrotransposition [PMID 9582191]
- YDR034C-D has peptidase activity [PMID 9582191]
- YDR034C-D has zinc ion binding [PMID 30358795]
Other statements:
- YDR034C-D (located in nucleus) [PMID 9448009]
- YDR034C-D (located in retrotransposon nucleocapsid) [PMID 9582191]